Pentose Phosphate Pathway in Staphylococcus aureus subsp. aureus N315
Subsystem of iSB619, a genome-scale metabolic model of Staphylococcus aureus subsp. aureus N315. It holds 5 reactions and 5 genes.

- D-Glucose 6-phosphate + NADP+ <-> 6-phospho-D-glucono-1,5-lactone + H+ + NADPH in the cytosol. Glucose 6-phosphate dehydrogenase (EC 1.1.1.363, 1.1.1.49), encoded by SA_RS07570. Rhea 15842, 15843; KEGG R00835; MetaNetX MNXR99907.
- 6-Phospho-D-gluconate + NADP+ -> CO2 + NADPH + D-Ribulose 5-phosphate in the cytosol. Phosphogluconate dehydrogenase (EC 1.1.1.44, 1.1.1.351), encoded by SA_RS07605. Rhea 10116, 10117; KEGG R01528; MetaNetX MNXR100389.
- ATP + D-Ribose -> ADP + H+ + Alpha-D-Ribose 5-phosphate in the cytosol. Ribokinase (EC 2.7.1.15), encoded by SA_RS01520. MetaNetX MNXR103431.
- Alpha-D-Ribose 1-phosphate <-> Alpha-D-Ribose 5-phosphate in the cytosol. Phosphopentomutase (EC 5.4.2.7, 5.4.2.2), encoded by SA_RS00840. MetaNetX MNXR103115.
- Alpha-D-Ribose 5-phosphate + D-Xylulose 5-phosphate <-> Glyceraldehyde 3-phosphate + Sedoheptulose 7-phosphate in the cytosol. Transketolase (EC 2.2.1.1), encoded by SA_RS06690. MetaNetX MNXR104868.

Genes: SA_RS07570, SA_RS07605, SA_RS01520, SA_RS00840, SA_RS06690